Reaction: 5-methyluridine(54) in tRNA (MNXM1089946) + S-adenosyl-L-homocysteine (MNXM1102167) = uridine(54) in tRNA (MNXM1089958) + S-adenosyl-L-methionine (MNXM1363767)
Not balanced or not checked.
Compounds:
- 5-methyluridine(54) in tRNA (MNXM1089946; rheaG:10167)
- S-adenosyl-L-homocysteine (MNXM1102167; chebi:57856), C14H20N6O5S, charge 0, SMILES NC1=NC=NC2=C1N=CN2[C@@H]1O[C@H](CSCC[C@H]([NH3+])C(=O)[O-])[C@@H](O)[C@H]1O
- uridine(54) in tRNA (MNXM1089958; rheaG:10193)
- S-adenosyl-L-methionine (MNXM1363767; chebi:59789), C15H23N6O5S, charge 1, SMILES C[S+](CC[C@H]([NH3+])C(=O)[O-])C[C@H]1O[C@@H](N2C=NC3=C2N=CN=C3N)[C@H](O)[C@@H]1O

The same reaction in each source database:
- Rhea: uridine(54) in tRNA + S-adenosyl-L-methionine = 5-methyluridine(54) in tRNA + S-adenosyl-L-homocysteine + H(+)

Names: tRNA (uracil(54)-C(5))-methyltransferase
EC numbers: 2.1.1.35 (tRNA (uracil(54)-C(5))-methyltransferase)
Source identifiers: Rhea 42712
MetaNetX MNXR168207
